Pathway figure: Radionuclides-based therapy pathway and killing of tumour cells through targeted alpha therapy using 177Lutetium-PSMA as an example
Paper: Immune Checkpoints, Inhibitors and Radionuclides in Prostate Cancer: Promising Combinatorial Therapy Approach. Mankgopo M. Kgatle, et al. Int J Mol Sci. 2021 Apr;22(8):4109. PMC8071559, F4
Text mining of the figure suggests these Homo sapiens genes: FOLH1, BCR

Caption: Radionuclides-based therapy pathway and killing of tumour cells through targeted alpha therapy using 177Lutetium-PSMA as an example. (A) The radionuclide (e.g., 177Lu-PSMA) is the radioactive isotope that releases energetic particle radiation such as α or β particles for therapeutic purpose. (B) The second part is a small peptide that is designed to bind to the cellular target of interest. The third part is a linker molecule that serves to connect the radionuclide with the leading peptide. In PRLT of PCa, 177Lutetium, a β particle-emitting radionuclide, is the most commonly radionuclide that is complexed to a PSMA ligand using a linker molecule. Following the intravenous administration of 177Lu-PSMA, the complex easily permeates into tumor foci with the smallness of the complex facilitating efficient penetration into the tumour core. (C) Following binding to the extra-cellular component of the PSMA receptor expressed on the tumor cell membrane, 177Lu-PSMA-receptor complex undergoes internalization into the tumor cell cytoplasm. (D) This allows radiation delivery to occur near the tumor nuclei making tumor cell killing more efficient. In addition to β particle emission, 177Lutetium also emits γ photons (for diagnostic purpose) that can be used for imaging using a single photon emission tomography (SPECT) imaging technique. The ability to perform imaging following the administration of 177Lu-PSMA for PRLT allows for the determination of the in vivo distribution of the therapy agent and the confirmation of the uptake of the treatment agent at the tumor sites. In addition, imaging the γ photons of 177Lutetium allows for the determination of the radiation dose delivered to the tumor foci (dosimetry).
